CORO1A: innate immunity interactions
Curated in InnateDB. Organism: Homo sapiens.

CORO1A interacts with STAT3 (physical association). pull down, epithelial cell, embryonic kidney cell line, PMID 21988832; affinity chromatography technology, PMID 21988832
Ubiquitination reaction involving CORO1A and UBB (ubiquitination reaction). ubiquitinase assay, T cell, T-lymphocyte cell line, PMID 24816145